# sgpl1, sphingosine-1-phosphate lyase 1 (Danio rerio)

Lipid-related gene in the LIPID MAPS Proteome Database (LMP012313). Gene ID 100037312. UniProt A4QNU7.

Synonyms: zgc:162153